Reaction: NADH + an oxidized 2[4Fe-4s] ferredoxin = H(+) + a reduced 2[4Fe-4s] ferredoxin + NAD(+)
Mass and charge balanced.

The same reaction in each source database:
- MetaCyc: a reduced 2[4Fe-4s] ferredoxin + NAD+ + H+ <=> an oxidized 2[4Fe-4s] ferredoxin + NADH

Names: ferredoxin--NAD(+) reductase
EC numbers: 1.18.1.3 (ferredoxin--NAD(+) reductase)
Source identifiers: MetaCyc RXN-12365
MetaNetX MNXR117503
